neoagaropentaose (cpd23874) in ModelSEED biochemistry

formula C30H46O23, charge 0, mass 774.0; SMILES OC[C@H]1O[C@@H](O[C@H]2[C@H]3OC[C@@H]2O[C@@H](O[C@H]2[C@@H](O)[C@@H](CO)O[C@@H](O[C@H]4[C@H]5OC[C@@H]4O[C@@H](O)[C@H]5O)[C@@H]2O)[C@H]3O)[C@H](O)[C@@H](O[C@@H]2O[C@H]3CO[C@@H]([C@@H]2O)[C@@H]3O)[C@H]1O; InChIKey IRTIJPJSXMNUCL-VOLOWOORSA-N

MetaCyc CPD-13437

Formed in:
- H2O [inside] + ATP [inside] + neoagaropentaose [outside] => ADP [inside] + Phosphate [inside] + H+ [inside] + neoagaropentaose [inside] (rxn18534, EC 3.6.3.18)